Candidate Homo sapiens genes, from OCR of the figure and alias matching: RHOA, CDC42, RAC1, SSH1, RHO

Caption: Downstream effector proteins of the major Rho GTPases, Rac1, Cdc42, and RhoA. Downstream effector proteins of Rac1 and Cdc42 include the Wiskott–Aldrich syndrome family of proteins (Wiskott-Aldrich Syndrome protein (WASP), neural-WASP (N-WASP), WASP family verprolin homologous protein 1 or 2 (WAVE1/2)) and p21-activated kinases (PAKs). WASP, N-WASP, and WAVE promote actin polymerization via activation of the Arp2/3 complex. PAKs activate LIM domain kinases (LIMKs) promoting phosphorylation and inactivation of the actin severing protein cofilin. Rac1-dependent activation of slingshot1 (SSH1) promotes cofilin dephosphorylation and actin depolymerization (actin turnover). Downstream effector proteins of Rac1 also include the NADPH oxidase complex (NOX2) to produce reactive oxygen species (ROS) at the cellular membrane. Downstream effector proteins of RhoA include Rho-associated protein kinase (ROCK) and the formin family of proteins (mDia). Among other downstream effector proteins, ROCK regulates the actin turnover via the LIMK–Cofilin pathway.
Paper: Rho GTPases—Emerging Regulators of Glucose Homeostasis and Metabolic Health. Lisbeth Liliendal Valbjørn Møller, et al. Cells. 2019 May;8(5):434. PMC6562660, Figure 2
Pathway figure: Downstream effector proteins of the major Rho GTPases, Rac1, Cdc42, and RhoA
